RNF180 mediates STAT3 activity by regulating the expression of RhoC via the proteasomal pathway in gastric cancer cells
RNF180 mediates STAT3 activity by regulating the expression of RhoC via the proteasomal pathway in gastric cancer cells. Zizhen Wu, et al. Cell Death Dis. 2020 Oct;11(10):881. PMC7575565, F6

Overexpression of RNF180 promotes the degradation of RhoC protein by increasing its ubiquitination level. RhoC could also reduce the protein level of pSTAT3(Y705). Moreover, a low level of pSTAT3 could efficiently inhibit the proliferation and invasion of gastric cancer.

Possible Homo sapiens genes, matched automatically to the figure's text: RHOC, RNF180, STAT3, HGF
